Organism: Anaeromyxobacter sp. (strain Fw109-5)

Member: Phosphate acyltransferase, gene plsX (Anae109_2740), UniProt A7HDZ5, EC 2.3.1.274
  a fatty acyl-[ACP] + phosphate = an acyl phosphate + holo-[ACP] [RHEA:42292]
  Location: Cytoplasm
  Function: Catalyzes the reversible formation of acyl-phosphate (acyl-PO(4)) from acyl-[acyl-carrier-protein] (acyl-ACP). This enzyme utilizes acyl-ACP as fatty acyl donor, but not acyl-CoA.
  Evidence for the pathway: by sequence model
Member: Glycerol-3-phosphate acyltransferase, gene plsY (Anae109_4343), UniProt A7HIH5, EC 2.3.1.275
  an acyl phosphate + sn-glycerol 3-phosphate = a 1-acyl-sn-glycero-3-phosphate + phosphate [RHEA:34075]
  Location: Cell inner membrane; Multi-pass membrane protein
  Function: Catalyzes the transfer of an acyl group from acyl-phosphate (acyl-PO(4)) to glycerol-3-phosphate (G3P) to form lysophosphatidic acid (LPA). This enzyme utilizes acyl-phosphate as fatty acyl donor, but not acyl-CoA or acyl-ACP.
  Evidence for the pathway: by sequence model

Pathway: phospholipid metabolism (lipid metabolism) in Anaeromyxobacter sp. (strain Fw109-5).
